Glycolytic flux process
Fucoidan Structure and Its Impact on Glucose Metabolism: Implications for Diabetes and Cancer Therapy. Blessing Mabate, et al. Mar Drugs. 2021 Jan;19(1):30. PMC7826564, F2

The glycolytic flux process. A summary of the glycolysis pathway with its metabolic intermediates that can be used for various processes by cells. The known glycolytic enzyme inhibitors are presented in red circles and their target enzymes in red. Glucose transporters (GLUTs) and lactate monocarboxylate transporters (MCTs) are shown as transmembrane proteins. Moreover, the enzymes and transporters illustrated may be plausible targets for fucoidan. Adapted from [].
